Organism: Penicillium expansum (Blue mold rot fungus)

Sub-pathway: aristolochene from farnesyl diphosphate
Step 1 of 1: (+)-aristolochene synthase TS1, gene TS1, UniProt A0A0A2JB87, EC 4.2.3.9
  (2E,6E)-farnesyl diphosphate => (+)-aristolochene + diphosphate [RHEA:19825] PMID:35506591
  Cofactors: Mg(2+)
  Evidence for the pathway: experimental (PMID:35506591)

Pathway: aristolochene biosynthesis (sesquiterpene biosynthesis) in Penicillium expansum (Blue mold rot fungus).
